Organism: Homo sapiens
Source: CollecTRI2
Regulator class: DNA-binding transcription factor
Content: signed links from curated resources and from text mining of abstracts (ExTRI2); counts in brackets are statements of an increase or a decrease

Activated targets (6):
- CXCL8 (C-X-C motif chemokine ligand 8): ExTRI2; PMID 29777657
- GGTLC5P (gamma-glutamyltransferase light chain 5 pseudogene): ExTRI2; PMID 24025137
- TP53 (tumor protein p53): ExTRI2; PMID 14647468
- CAT (catalase): ExTRI2; PMID 26167192
- PML (PML nuclear body scaffold): ExTRI2; PMID 28439026
- CDKN1A (cyclin dependent kinase inhibitor 1A): ExTRI2; PMID 14647468

Repressed targets (6):
- ARID3A (AT-rich interaction domain 3A): ExTRI2; PMID 10921892
- ETS1 (ETS proto-oncogene 1, transcription factor): ExTRI2, TRRUST, DoRothEA_A (1 up, 4 down); PMID 15247905, 15592518, 11909962
- MMP1 (matrix metallopeptidase 1): ExTRI2, GEREDB, NTNU Curated (0 up, 3 down); PMID 15247905, 15592518
- PLAU (plasminogen activator, urokinase): NTNU Curated; PMID 15247905
- PRAP1 (proline rich acidic protein 1): ExTRI2 (0 up, 2 down); PMID 15592518, 15247905
- SOCS3 (suppressor of cytokine signaling 3): ExTRI2 (0 up, 2 down); PMID 16706108

Targets with no sign in the literature, given a positive sign by the database's default rules (17):
- AXIN1 (axin 1): ExTRI2; PMID 15592518
- BRCA1 (BRCA1 DNA repair associated): ExTRI2; PMID 15592518
- CCN2 (cellular communication network factor 2): ExTRI2; PMID 15592518
- CD14 (CD14 molecule): ExTRI2; PMID 15592518
- GABRE (gamma-aminobutyric acid type A receptor subunit epsilon): ExTRI2; PMID 15592518
- HSPA1L (heat shock protein family A (Hsp70) member 1 like): ExTRI2; PMID 15592518
- HSPA6 (heat shock protein family A (Hsp70) member 6): ExTRI2; PMID 15592518
- HSPA8 (heat shock protein family A (Hsp70) member 8): ExTRI2; PMID 15592518
- HSPE1 (heat shock protein family E (Hsp10) member 1): ExTRI2; PMID 15592518
- ICAM1 (intercellular adhesion molecule 1): ExTRI2; PMID 15592518
- IGHD (immunoglobulin heavy constant delta): ExTRI2; PMID 10921892
- LBP (lipopolysaccharide binding protein): ExTRI2; PMID 34623692
- RFC1 (replication factor C subunit 1): ExTRI2; PMID 9689927
- SNAI1 (snail family transcriptional repressor 1): ExTRI2; PMID 15592518
- SP140L (SP140 like nuclear body protein): ExTRI2; PMID 26347895
- SRD5A1 (steroid 5 alpha-reductase 1): ExTRI2; PMID 15592518
- THY1 (Thy-1 cell surface antigen): ExTRI2; PMID 15592518

Regulator: SP100 (SP100 nuclear body protein)
